Mir27b (MGI:MGI:2676903)
GO-CAM causal activity model. Organism: Mus musculus.

Annotated activities:
- Mir27b acts causally upstream of or within response to bacterium [expression pattern: PMID 24205035]
- Mir27b acts causally upstream of or within Wnt signaling pathway (occurs in skin) [direct assay: PMID 16682203]
- Mir27b acts causally upstream of or within myelination [direct assay: PMID 20805985]
- Mir27b acts causally upstream of or within regulation of gene expression [mutant phenotype: PMID 21536891]
- Mir27b acts causally upstream of or within cellular response to leukemia inhibitory factor [expression pattern: PMID 20439489]
- Mir27b acts causally upstream of or within regulation of semaphorin-plexin signaling pathway [mutant phenotype: PMID 21536891]
- Mir27b acts causally upstream of or within positive regulation of angiogenesis [mutant phenotype: PMID 21536891]
- Mir27b acts causally upstream of or within sensory perception of sound [expression pattern: PMID 23646144]
- Mir27b acts causally upstream of or within retina vasculature development in camera-type eye [mutant phenotype: PMID 21536891]